Enzyme: peptidoglycan beta-N-acetylmuramidase
EC 3.2.1.92
Class: Hydrolases > Glycosylases > Glycosidases, i.e. enzymes that hydrolyse O- and S-glycosyl compounds
Systematic name: peptidoglycan beta-N-acetylmuramoylexohydrolase
Also called: exo-beta-N-acetylmuramidase; exo-beta-acetylmuramidase; beta-2-acetamido-3-O-(D-1-carboxyethyl)-2-deoxy-D-glucoside acetamidodeoxyglucohydrolase

[Reaction]
- Hydrolysis of terminal, non-reducing N-acetylmuramic residues

[Orthologs]
- peptidoglycan beta-N-acetylmuramidase (namZ, K28880)

[History]
- EC 3.2.1.92 created 1976

[References]
- del Rio LA and Berkeley RC. Exo-beta-N-acetylmuramidase--a novel hexosaminidase. Production by Bacillus subtilis B, purification and characterization. Eur J Biochem 65:3-12 (1976) PMID:6281
